# conserved oligomeric Golgi complex subunit 6
KEGG ortholog K20293
Symbol: COG6, COD2

[Diseases]
* Congenital disorders of glycosylation type II (H00119)
* Shaheen syndrome (H03097)

[Functional classification]
* KEGG Orthology (KO) > Brite Hierarchies > Protein families: genetic information processing > Membrane trafficking
* Membrane trafficking > Endosome - Golgi transport > Tethering complex > Conserved oligomeric Golgi (COG) complex

[Genes in model organisms]
* Homo sapiens (human): COG6
* Mus musculus (house mouse): Cog6
* Drosophila melanogaster (fruit fly): Cog6
* Caenorhabditis elegans (nematode): cogc-6
* Saccharomyces cerevisiae (budding yeast): COG6
* Arabidopsis thaliana (thale cress): AT1G31780
* Rattus norvegicus (rat): Cog6
* Danio rerio (zebrafish): cog6
* Schizosaccharomyces pombe (fission yeast): cog6
* Oryza sativa japonica (Japanese rice): 4332119

[References]
* Loh E and Hong W. Sec34 is implicated in traffic from the endoplasmic reticulum to the Golgi and exists in a complex with GTC-90 and ldlBp. J Biol Chem 277:21955-61 (2002) doi:10.1074/jbc.M202326200
